# POLB
Type: protein
Organism: Homo sapiens
Identifier: P06746
Protein name: DNA polymerase beta

Curated causal relations that act on it:
- ATF2 (Cyclic AMP-dependent transcription factor ATF-2) increases the expression of POLB by transcriptional regulation (indirect).
  Evidence (PMID 10518804; Homo sapiens, peripheral blood mononuclear cell): We identified the heterodimeric transcription factor ATF2/CREB as constitutively binding to the essential cAMP response element (CRE) site within the Ca2+-regulated DNA polymerase beta promoter and contributing to the activation of this promoter.
- clofarabine (chemical) down-regulates the activity of POLB by chemical inhibition.
  Evidence (PMID 1707752; Homo sapiens): Effects of 2-Chloro-9-(2-deoxy-2-fluoro-β-d-arabinofuranosyl)adenine on K562 Cellular Metabolism and the Inhibition of Human Ribonucleotide Reductase and DNA Polymerases by Its 5′-Triphosphate.The effect of Cl-F-ara-ATP on human DNA polymerases alpha, beta, and gamma isolated from K562 cells grown in culture was determined and compared with those of Cl-dATP and 9-beta-D-arabinofuranosyl-2-fluoroadenine triphosphate (F-ara-ATP). Cl-F-ara-ATP was a potent inhibitor of DNA polymerase alpha.Cl-F-ara-ATP was not a potent inhibitor of DNA polymerase beta, DNA polymerase gamma, or DNA primase.